MNXR155375: reaction in the MetaNetX namespace

Reaction: Cerivastatin-M22 [side 1] = Cerivastatin-M22 [side 2]
Mass and charge balanced. Transport between compartments.
Compounds:
- Cerivastatin-M22 (MNXM744667; biggM:crvsm22), C25H29FNNaO4, charge 0, SMILES CC(C)C1=NC(C(C)C)=C(/C=C/C2CC(O[Na])CC(=O)O2)C(C2=CC=C(F)C=C2)=C1CO

The same reaction in each source database:
- BiGG CRVSM22itr: Cerivastatin-M22 [cytosol] = Cerivastatin-M22 [endoplasmic reticulum]
